EC 4.4.1.25: L-cysteate sulfo-lyase (BRENDA)
Reaction: 2-aminoprop-2-enoate = 2-iminopropanoate
Class: Lyases > Carbon-sulfur lyases > Carbon-sulfur lyases (only sub-subclass identified to date)
Synonyms: (S)-cysteate sulfo-lyase, CuyA, cysteate sulfo-lyase, L-cysteate sulpho-lyase (deaminating)
BRENDA pathways: cysteine metabolism
KEGG pathways: Cysteine and methionine metabolism
MetaCyc pathways: D-serine degradation; L-cysteine degradation II; L-methionine biosynthesis II; L-serine degradation; L-tryptophan degradation II (via pyruvate); felinine and 3-methyl-3-sulfanylbutan-1-ol biosynthesis; glutathione-mediated detoxification I; glycine betaine degradation I; glycine betaine degradation III; purine nucleobases degradation II (anaerobic); sulfolactate degradation III

Protein:
- Roseovarius nubinhibens [Denger 2009, Mayer 2010]
- DSS-3; Ruegeria pomeroyi [Denger 2006]
- RZATAU; Bilophila wadsworthia, Bilophila wadsworthia RZATAU [Denger 2006]
- strain RZACYSA and strain GRZCYSA; Desulfovibrio sp. [Denger 2006]

Natural substrates and products:
- L-cysteate + H2O -> pyruvate + bisulfite + NH3; Roseovarius nubinhibens [Denger 2009]
- L-cysteate + H2O -> pyruvate + bisulfite + NH3 (inducible enzyme); Desulfovibrio sp., Bilophila wadsworthia, Ruegeria pomeroyi, Bilophila wadsworthia RZATAU [Denger 2006]

Substrates and products:
- enzyme also catalyzes the D-cysteine desulphhydrase reaction; Ruegeria pomeroyi [Denger 2006]
- (S)-cysteate + H2O -> HSO3- + pyruvate + NH3; Roseovarius nubinhibens [Mayer 2010]
- L-cysteate + H2O -> pyruvate + bisulfite + NH3; Desulfovibrio sp., Bilophila wadsworthia, Ruegeria pomeroyi, Bilophila wadsworthia RZATAU [Denger 2006]

Cofactors:
- pyridoxal 5'-phosphate (tightly bound to the enzyme); Ruegeria pomeroyi [Denger 2006]

KM:
- 11.7 mM for L-cysteate (pH 9.0, 30°C); Ruegeria pomeroyi [Denger 2006]

Specific activity:
- specific CuyA enzyme activity in extracts from cells grown with cysteate is 5.2 mkat/mg protein; Roseovarius nubinhibens [Denger 2009]
- specific CuyA enzyme activity in extracts from cells grown with sulfolactate is 1.0 mkat/mg protein; Roseovarius nubinhibens [Denger 2009]
- 0.02 µmol/min/mg (crude extract); Roseovarius nubinhibens [Mayer 2010]

Function:
- physiological function (CuyA is involved in sulfonate degradation); Roseovarius nubinhibens [Denger 2009]

Source tissue:
- cell culture (ISM strain); Roseovarius nubinhibens [Denger 2009]

Subunits:
- x * 39000, SDS-PAGE; Ruegeria pomeroyi [Denger 2006]

Molecular weight:
- 100000 Da (gel filtration); Ruegeria pomeroyi [Denger 2006]
- 35000 Da (SDS-PAGE); Roseovarius nubinhibens [Denger 2009]
- 39000 Da (x * 39000, SDS-PAGE); Ruegeria pomeroyi [Denger 2006]

pH optimum:
- 8.8-9 (enzyme in crude cell extract, 50 mM Tris buffer); Ruegeria pomeroyi [Denger 2006]

Stability:
- frozen samples lose about 90% of the activity on thawing; Ruegeria pomeroyi [Denger 2006]

Storage:
- 4°C, 2 months without significant loss of activity; Ruegeria pomeroyi [Denger 2006]

Purification:
- by anion exchange chromatography; Roseovarius nubinhibens [Denger 2009]

Names used:
- (S)-cysteate sulfo-lyase; Roseovarius nubinhibens [Mayer 2010]
- CuyA; Ruegeria pomeroyi, Roseovarius nubinhibens [Denger 2006, Denger 2009, Mayer 2010]
- cysteate sulfo-lyase; Roseovarius nubinhibens [Denger 2009]
- L-cysteate sulpho-lyase (deaminating); Ruegeria pomeroyi [Denger 2006]

References:
[Denger 2006] Denger, K.; Smits, T.H.; Cook, A.M. L-Cysteate sulpho-lyase, a widespread pyridoxal 5'-phosphate-coupled desulphonative enzyme purified from Silicibacter pomeroyi DSS-3(T) (2006), Biochem. J., 394, 657-664.
[Denger 2009] Denger, K.; Mayer, J.; Buhmann, M.; Weinitschke, S.; Smits, T.H.; Cook, A.M. Bifurcated degradative pathway of 3-sulfolactate in Roseovarius nubinhibens ISM via sulfoacetaldehyde acetyltransferase and (S)-cysteate sulfolyase (2009), J. Bacteriol., 191, 5648-5656.
[Mayer 2010] Mayer, J.; Huhn, T.; Habeck, M.; Denger, K.; Hollemeyer, K.; Cook, A.M. 2,3-Dihydroxypropane-1-sulfonate degraded by Cupriavidus pinatubonensis JMP134: purification of dihydroxypropanesulfonate 3-dehydrogenase (2010), Microbiology, 156, 1556-1564.